Memo1 (MGI:MGI:1924140)
Organism: Mus musculus
Type: Gene Ontology causal activity model

Annotated activities:
- Memo1 has peptide binding [sequence orthology: PMID 18045866]